Pathway figure: Synergistic effect of three combined strategies by targeting complement/C3aR /C5aR1/IL-10 pathway and other treatment modalities
Paper: The Complement Receptors C3aR and C5aR Are a New Class of Immune Checkpoint Receptor in Cancer Immunotherapy. Yu Wang, et al. Front Immunol. 2019;10:1574. PMC6658873, F1
Candidate Homo sapiens genes, from OCR of the figure and alias matching: C5AR1, GZMB, LAG3
Candidate Mus musculus genes, from OCR of the figure and alias matching: C5ar1, Gzmb, Fasl

Caption: Synergistic effect of three combined strategies by targeting complement/C3aR /C5aR1/IL-10 pathway and other treatment modalities. The three combined strategies were shown as follows: (1) dual blockade of complement signaling and immune checkpoint receptor PD-1; (2) complement signaling blockade and chemotherapy; (3) the clinical use of pegylated rhIL-10 with anti-PD-1 antibody.
